Organisms with evidence: Homo sapiens, Escherichia coli str. K-12 substr. MG1655, [Candida] boidinii, Thermotoga maritima, Mycoplasmoides pneumoniae M129, Spinacia oleracea, Lactobacillus delbrueckii subsp. bulgaricus, Synechocystis sp. PCC 6803, Pinus sylvestris, Arabidopsis thaliana, Streptococcus mutans, Solanum tuberosum, Ogataea angusta, Heyndrickxia coagulans, Methanocaldococcus jannaschii, Pyrococcus furiosus, Enterococcus faecalis, Saccharomyces cerevisiae, Bacillus subtilis, Pseudomonas aeruginosa, Mycobacterium tuberculosis H37Rv, Bifidobacterium longum, Lactococcus lactis, Yersinia enterocolitica (type O:8), Mus musculus, Bacillus subtilis subsp. subtilis str. 168, Lathyrus oleraceus, Staphylococcus aureus, Leishmania major, Haloferax volcanii, Cucumis melo, Bifidobacterium bifidum, Sulfurisphaera tokodaii, Limosilactobacillus fermentum, Giardia duodenalis, Methylobacillus flagellatus KT, Oryza sativa
Source: MetaCyc
The source copy stores no step order; order and directions below are inferred from shared metabolites.

Steps:
1. 3-phospho-D-glycerate + ATP <=> 3-phospho-D-glyceroyl phosphate + ADP (EC 2.7.2.3)
   enzyme: phosphoglycerate kinase [Homo sapiens], encoded by PGK2 (P07205); located in cytosol
   enzyme: phosphoglycerate kinase [Escherichia coli], encoded by pgk (b2926); cofactors: Mg2+; located in cytosol
   enzyme: phosphoglycerate kinase [Candida boidinii], encoded by PGK (Q5KTR2)
   enzyme: phosphoglycerate kinase [Thermotoga maritima], encoded by pgk (TM_0689); located in cytosol
   enzyme: 3-phosphoglycerate kinase, gene not recorded (protein cytosolic 3-phosphoglycerate kinase); inhibited by ATP
   enzyme: phosphoglycerate kinase [Mycoplasma pneumoniae], encoded by pgk (MPN_429); located in cytosol
   enzyme: phosphoglycerate kinase [Homo sapiens], encoded by PGK1 (MIG10)
   enzyme: 3-phosphoglycerate kinase [Spinacia oleracea], encoded by PGK1 (P29409); inhibited by ATP; located in chloroplast
   enzyme: phosphoglycerate kinase [Lactobacillus delbrueckii], encoded by pgk (O32756)
   enzyme: phosphoglycerate kinase [Synechocystis sp. PCC 6803], encoded by pgk; located in cytosol
2. H+ + 3-phospho-D-glyceroyl phosphate + NADH <=> D-glyceraldehyde 3-phosphate + phosphate + NAD+ (EC 1.2.1.12)
   enzyme: glyceraldehyde-3-phosphate dehydrogenase [Thermotoga maritima], encoded by gap (TM_0688); inhibited by L-glyceraldehyde 3-phosphate (allosteric), arsenate (allosteric), D-glyceraldehyde 3-phosphate (allosteric); located in cytosol
   enzyme: NAD-dependent glyceraldehyde-3-phosphate dehydrogenase [Pinus sylvestris], encoded by GapCp1 (O65876); located in chloroplast
   enzyme: glyceraldehyde-3-phosphate dehydrogenase [Mycoplasma pneumoniae], encoded by gapA (MPN_430); located in cytosol
   enzyme: glyceraldehyde 3-phosphate dehydrogenase [Arabidopsis thaliana], encoded by GapA-1 (At3g26650)
   enzyme: NAD+-dependent glyceraldehyde-3-phosphate dehydrogenase [Streptococcus mutans], encoded by gapC (Q8DVV3); inhibited by NADH (competitive), β-D-fructose 1,6-bisphosphate (competitive), cyclic-AMP (competitive), AMP (competitive), ADP (competitive), ATP (competitive), phosphoenolpyruvate (noncompetitive)
   enzyme: glyceraldehyde 3-phosphate dehydrogenase [Solanum tuberosum], encoded by GAPC (Q8LK04)
   enzyme: glyceraldehyde-3-phosphate dehydrogenase, gene not recorded (protein GAP)
   enzyme: glyceraldehyde-3-phosphate dehydrogenase [Lactobacillus delbrueckii], encoded by gap (O32755)
   enzyme: glyceraldehyde-3-phosphate dehydrogenase [Escherichia coli], encoded by gapA (b1779); activated by arsenate; inhibited by iodoacetate; located in cytosol
   enzyme: glyceraldehyde 3-phosphate dehydrogenase, gene not recorded (protein glyceraldehyde 3-phosphate dehydrogenase subunit); inhibited by Cu2+, Hg2+, p-chloromercuribenzoate, iodoacetamide
   enzyme: glyceraldehyde-3-phosphate dehydrogenase [Ogataea angusta], encoded by GPD (HPODL_04957)
   enzyme: glyceraldehyde-3-phosphate dehydrogenase [Homo sapiens], encoded by GAPDHS (HSD-35)
   enzyme: NAD-dependent glyceraldehyde-3-phosphate dehydrogenase, gene not recorded; inhibited by NADH (competitive), 2,3-diphospho-D-glycerate (competitive)
   enzyme: glyceraldehyde-3-phosphate dehydrogenase [Homo sapiens], encoded by GAPDH (CDABP0047); located in cytoplasm
   enzyme: glyceraldehyde-3-phosphate dehydrogenase [Bacillus coagulans], encoded by gap
3. glycerone phosphate + D-glyceraldehyde 3-phosphate <=> β-D-fructose 1,6-bisphosphate (EC 4.1.2.13)
   enzyme: fructose-1,6-bisphosphate aldolase, gene not recorded (protein cytosolic fructose-bisphosphate aldolase)
   enzyme: D-fructose-1,6-bisphosphate D-glyceraldehyde-3-phosphate-lyase (glycerone-phosphate-forming) [Methanocaldococcus jannaschii], encoded by MJ1585
   enzyme: fructose-1,6-bisphosphate aldolase, gene not recorded (protein fructose-1,6-bisphosphate aldolase subunit); inhibited by D-ribose 5-phosphate (competitive), AMP (competitive), ADP (competitive), ATP
   enzyme: fructose bisphosphate aldolase, gene not recorded (protein fructose bisphosphate aldolase subunit); inhibited by EDTA
   enzyme: fructose-bisphosphate aldolase [Homo sapiens], encoded by ALDOC (P09972), ALDOA (P04075)
   enzyme: fructose-1,6-bisphosphate aldolase [Spinacia oleracea], encoded by FBA2 (P16096); located in chloroplast
   enzyme: fructose-1,6-bisphosphate aldolase, gene not recorded; activated by D-ribose 5-phosphate; inhibited by L-dehydro-ascorbate, phosphoenolpyruvate, D-gluconate 6-phosphate
   enzyme: fructose-bisphosphate aldolase, gene not recorded
   enzyme: fructose bisphosphate aldolase [Escherichia coli], encoded by fbaA (b2925); cofactors: Zn2+; activated by ammonium, K+; inhibited by Ni2+, EDTA; located in cell wall (sensu Gram-negative Bacteria), inner membrane (sensu Gram-negative Bacteria), cytosol
   enzyme: fructose-1,6-bisphosphate aldolase [Methanocaldococcus jannaschii], encoded by aroA' (MJ0400)
   enzyme: fructose-bisphosphate aldolase, gene not recorded; cofactors: Zn2+
   enzyme: fructose-1,6-bisphosphate aldolase [Spinacia oleracea], encoded by FBA1 (P29356); located in cytosol
   enzyme: fructose-bisphosphate aldolase [Escherichia coli], encoded by fbaB (b2097); activated by citrate; inhibited by borohydride (irreversible); located in cytosol
   enzyme: fructose-1,6-bisphosphate aldolase [Pyrococcus furiosus], encoded by fba (PF1956); activated by citrate
   enzyme: D-fructose 1,6-bisphosphate aldolase, gene not recorded (protein fructose-1,6-biphosphate aldolase); inhibited by glycerone phosphate (competitive)
   enzyme: fructose-bisphosphate aldolase [Mycoplasma pneumoniae], encoded by fba (MPN_025)
   enzyme: fructose-bisphosphate aldolase [Homo sapiens], encoded by ALDOB (P05062); located in cytoplasm
   enzyme: fructose-bisphosphate aldolase [Enterococcus faecalis], encoded by fba
   enzyme: fructose-bisphosphate aldolase [Synechocystis sp. PCC 6803], encoded by fbaA (sll0018), fbaB (slr0943)
4. β-D-fructose 1,6-bisphosphate + H2O => β-D-fructofuranose 6-phosphate + phosphate (EC 3.1.3.11)
   enzyme: fructose-1,6-bisphosphatase [Arabidopsis thaliana], encoded by FINS1 (At1g43670); located in cytoplasm, nucleus
   enzyme: fructose-1,6-bisphosphatase [Escherichia coli], encoded by fbp (b4232); cofactors: Mg2+; activated by sulfate, citrate, phosphoenolpyruvate; inhibited by β-D-glucose 6-phosphate, β-D-fructose 2,6-bisphosphate (competitive), phosphoenolpyruvate, AMP (noncompetitive); located in cytosol
   enzyme: fructose-1,6-bisphosphatase [Homo sapiens], encoded by FBP1 (P09467), FBP2 (O00757)
   enzyme: fructose 1,6-bisphosphatase [Synechocystis sp. PCC 6803], encoded by slr2094; inhibited by AMP
   enzyme: fructose-1,6-bisphosphatase [Escherichia coli], encoded by glpX (b3925); cofactors: Mn2+; activated by phosphoenolpyruvate; inhibited by phosphate (competitive), ADP, Li+; located in cytosol
   enzyme: fructose 1,6-bisphosphatase [Arabidopsis thaliana], encoded by HCEF1 (At3g54050); located in chloroplast stroma, chloroplast
   enzyme: fructose-1,6-biphosphate phosphatase [Escherichia coli], encoded by phoA (b0383); located in periplasm (sensu Gram-negative Bacteria)
   enzyme: fructose 1,6-bisphosphatase [Escherichia coli], encoded by ybhA (b0766); cofactors: Mg2+; located in cytosol
   enzyme: fructose-1,6-bisphosphatase [Escherichia coli], encoded by yggF (b2930); cofactors: Mn2+; activated by L-dithiothreitol; inhibited by phosphate, Li+, potassium chloride, ATP; located in cytosol
   enzyme: fructose 1,6-bisphosphatase [Synechocystis sp. PCC 6803], encoded by fbp (slr0952)
5. D-glucopyranose 6-phosphate <=> α-D-glucopyranose 1-phosphate (EC 5.4.2.2)
   enzyme: phosphoglucomutase [Saccharomyces cerevisiae], encoded by PGM2 (YMR105C); inhibited by Li+
   enzyme: phosphoglucomutase [Homo sapiens], encoded by PGM2 (MSTP006)
   enzyme: phosphoglucomutase [Arabidopsis thaliana], encoded by PGM (At5g51820)
   enzyme: phosphoglucomutase [Saccharomyces cerevisiae], encoded by PGM1 (YKL127W)
   enzyme: α-phosphoglucomutase [Bacillus subtilis], encoded by pgcA (BSU09310)
   enzyme: phosphoglucomutase [Pseudomonas aeruginosa], encoded by algC (PA5322); cofactors: Mg2+
   enzyme: α-phosphoglucomutase, gene not recorded (protein StpPGM)
   enzyme: phosphoglucomutase [Homo sapiens], encoded by PGM2 (MSTP006); activated by Mg2+ (allosteric)
   enzyme: phosphoglucomutase [Escherichia coli], encoded by pgm (b0688); cofactors: Mg2+; activated by α-glucose 1,6-bisphosphate, L-cysteine; inhibited by acetyl-CoA (noncompetitive), GTP (noncompetitive), Be2+, p-chloromercuribenzoate, α-glucose 1,6-bisphosphate (competitive), Mn2+, Fe2+, dTDP (noncompetitive), α-D-glucopyranose 1-phosphate (competitive), Cu+, coenzyme A (noncompetitive), Al3+; located in cytosol
   enzyme: phosphoglucomutase [Mycobacterium tuberculosis], encoded by pgmA (I6Y2G3); inhibited by β-D-fructose 2,6-bisphosphate (competitive); located in cytosol
   enzyme: phosphoglucomutase [Homo sapiens], encoded by PGM1 (P36871); cofactors: Mg2+; located in cytoplasm
   enzyme: phosphoglucomutase [Bifidobacterium longum], encoded by pgmA
   enzyme: phosphoglucomutase [Lactococcus lactis], encoded by pgmA
   enzyme: phosphoglucomutase [Solanum tuberosum], encoded by pgm II
   enzyme: phosphoglucomutase [Yersinia enterocolitica (type O:8)], encoded by pgm (A1JQP9)
6. α-D-glucopyranose 1-phosphate + UTP + H+ <=> UDP-α-D-glucose + diphosphate (EC 2.7.7.64, 2.7.7.9)
   enzyme: UDP-glucose pyrophosphorylase [Mus musculus], encoded by Ugp2 (Q91ZJ5)
   enzyme: UTP—glucose-1-phosphate uridylyltransferase [Escherichia coli], encoded by galU (b1236); cofactors: Mg2+; located in cytosol
   enzyme: UDP-glucose pyrophosphorylase, gene not recorded
   enzyme: UTP-glucose-1-phosphate uridylyltransferase [Bacillus subtilis], encoded by gtaB (BSU35670)
   enzyme: UTP:glucose-1-phosphate uridylyltransferase [Arabidopsis thaliana], encoded by AT5G52560 (At5g52560)
   enzyme: UDP-D-glucose pyrophosphorylase [Pisum sativum], encoded by USP (Q5W915); activated by Mg2+, Mn2+; inhibited by diphosphate
   enzyme: UTP--glucose-1-phosphate uridylyltransferase [Staphylococcus aureus], encoded by gtaB (SAOUHSC_02801)
   enzyme: UDP-glucose pyrophosphorylase [Leishmania major], encoded by USP (D3G6S4)
   enzyme: UDP-glucose pyrophosphorylase [Mycoplasma pneumoniae], encoded by galU (MPN_667)
   enzyme: UDP-glucose pyrophosphorylase [Arabidopsis thaliana], encoded by UGP (At3g03250)
   enzyme: UDP-glucose pyrophosphorylase [Homo sapiens], encoded by UGP2 (Q16851)
   enzyme: UTP--glucose-1-phosphate uridylyltransferase [Haloferax volcanii], encoded by aglF (HVO_1527)
   enzyme: glucose-1-phosphate uridylyltransferase [Arabidopsis thaliana], encoded by AT2G35020.1 (At2g35020)
   enzyme: UDP-glucose pyrophosphorylase [Saccharomyces cerevisiae], encoded by UGP1 (YKL035W); cofactors: Mg2+; inhibited by CDTA
   enzyme: UDP-galactose/glucose pyrophosphorylase [Cucumis melo], encoded by UGGPase (Q0GZS3)
7. α-D-glucose 6-phosphate <=> β-D-fructofuranose 6-phosphate (EC 5.3.1.9)
   enzyme: phosphoglucose isomerase [Arabidopsis thaliana], encoded by PGI1 (At4g24620); located in plastid
   enzyme: glucose-6-phosphate isomerase [Escherichia coli], encoded by pgi (b4025); inhibited by phosphoenolpyruvate (competitive), D-gluconate 6-phosphate; located in cytosol
   enzyme: phosphohexose isomerase, gene not recorded; inhibited by Hg2+, Ni2+, Sr2+, Zn2+, Cd2+, D-gluconate 6-phosphate (competitive), D-ribulose 5-phosphate (competitive), D-ribose 5-phosphate (competitive)
   enzyme: glucose-6-phosphate isomerase [Saccharomyces cerevisiae], encoded by PGI1 (YBR196C)
   enzyme: glucose-6-phosphate isomerase, gene not recorded (protein cytosolic glucose-6-phosphate isomerase)
   enzyme: glucose-6-phosphate isomerase [Spinacia oleracea], encoded by GPIS; located in cytoplasm
   enzyme: glucose-6-phosphate isomerase [Bifidobacterium bifidum], encoded by pgi
   enzyme: glucose-6-phosphate isomerase [Sulfolobus tokodaii], encoded by ST0242 (STK_02420)
   enzyme: glucose-6-phosphate isomerase [Lactobacillus fermentum], encoded by fruI (Q83XM3)
   enzyme: glucose-6-phosphate isomerase [Lactococcus lactis], encoded by pgi (LL2168)
   enzyme: glucose-6-phosphate isomerase [Homo sapiens], encoded by GPI (P06744)
   enzyme: glucose-6-phosphate isomerase [Mycoplasma pneumoniae], encoded by pgi (MPN_250); located in cytosol
   enzyme: glucose-6-phosphate isomerase [Giardia intestinalis], encoded by GL50803_9115 (E2RTY6)
   enzyme: glucose-6-phosphate isomerase [Pyrococcus furiosus], encoded by pgiA (PF0196)
   enzyme: glucose-6-phosphate isomerase [Thermotoga maritima], encoded by pgi (TM_1385)
   enzyme: glucose-6-phosphate isomerase [Mycobacterium tuberculosis], encoded by pgi (Rv0946c); located in inner membrane (sensu Actinobacteria), cytosol
8. UDP-α-D-glucose + β-D-fructofuranose 6-phosphate => sucrose 6F-phosphate + UDP + H+ (EC 2.4.1.14)
   enzyme: sucrose phosphate synthase [Methylobacillus flagellatus KT], encoded by sps (Q1GY13); cofactors: Mg2+; activated by ATP, β-D-fructose 1,6-bisphosphate; inhibited by AMP, β-D-fructofuranose 1-phosphate, β-D-glucose 6-phosphate
   enzyme: sucrose phosphate synthase [Oryza sativa], encoded by SPS (OsI_004842)
   enzyme: sucrose phosphate synthase [Spinacia oleracea], encoded by SPS1 (P31928)
   enzyme: sucrose-phosphate synthase, gene not recorded; activated by β-D-glucose 6-phosphate (allosteric); inhibited by D-sorbitol 6-phosphate (competitive)
   follows step 4, 6
9. sucrose 6F-phosphate + H2O => sucrose + phosphate (EC 3.1.3.24)
   enzyme: sucrose-phosphate phosphatase [Oryza sativa], encoded by SPP1 (Os01g0376700); cofactors: Mg2+; inhibited by Zn2+, sucrose (competitive)
   enzyme: sucrose phosphate phosphatase [Methylobacillus flagellatus KT], encoded by sps (Q1GY13); cofactors: Mg2+; activated by β-D-fructose 1,6-bisphosphate, ATP; inhibited by β-D-glucose 6-phosphate, β-D-fructofuranose 1-phosphate, AMP

Genes (64): PGK2, pgk, PGK, PGK1, gap, GapCp1, gapA, GapA-1, gapC, GAPC, GPD, GAPDHS, GAPDH, MJ1585, ALDOC, FBA2, ALDOA, fbaA, aroA', FBA1, fbaB, fba, ALDOB, FINS1, fbp, FBP1, slr2094, FBP2, glpX, HCEF1, phoA, ybhA, yggF, PGM2, PGM, PGM1, pgcA, algC, pgm, pgmA, pgm II, Ugp2, galU, gtaB, AT5G52560, USP, UGP, UGP2, aglF, AT2G35020.1, UGP1, UGGPase, PGI1, pgi, GPIS, ST0242, fruI, GPI, GL50803_9115, pgiA, sps, SPS, SPS1, SPP1

This is the pathway sucrose biosynthesis I (from photosynthesis)

Identifier: SUCSYN-PWY
Synonyms: sucrose biosynthesis I (from Calvin cycle intermediates); sucrose biosynthesis I
Pathway class: Sucrose Biosynthesis
Sub-pathways: UDP-alpha-D-glucose biosynthesis
Linked pathways: glycerone phosphate -> Calvin-Benson-Bassham cycle; 3-phospho-D-glycerate -> Calvin-Benson-Bassham cycle
Expected taxonomic range: Cyanobacteriota; Viridiplantae
